D-Lysine (cpd00549) in ModelSEED biochemistry

formula C6H15N2O2, charge 1, mass 147.0; SMILES [NH3+]CCCC[C@@H]([NH3+])C(=O)[O-]; InChIKey KDXKERNSBIXSRK-RXMQYKEDSA-O

Synonyms: (2R)-2,6-diammoniohexanoate; D-2,6-Diaminohexanoic acid; D-2,6-diaminohexanoic acid; D-lysine monocation; D-lysinium; D-lysinium(1+)

KEGG C00739; MetaCyc CPD-219; ChEBI 32557; BiGG lys__D

Formed in:
- L-Lysine <=> D-Lysine (rxn00320, EC 5.1.1.5, 5.1.1.9)
- H+ [outside] + D-Lysine [outside] <=> H+ [inside] + D-Lysine [inside] (rxn05709)
- H2O + Fructoselysine 6-phosphate <=> D-Lysine + alpha-D-Glucose 6-phosphate (rxn15722, EC 3.5.-.-)
- H2O + Fructoselysine 6-phosphate <=> D-Lysine + beta-D-Glucose 6-phosphate (rxn15724, EC 3.5.-.-)
Consumed in:
- D-Lysine <=> 2,5-Diaminohexanoate (rxn02045, EC 5.4.3.4)
- 2-Oxoglutarate + D-Lysine <=> 2-Oxo-6-aminocaproate + D-Amino acid (rxn06264, EC 2.6.1.21)
- 2-Oxoglutarate + D-Lysine <=> L-Glutamate + 2-Oxo-6-aminocaproate (rxn11943, EC 2.6.1.21)
- D-Lysine + 2-Oxo acid <=> 2-Oxo-6-aminocaproate + D-Amino acid (rxn11968, EC 2.6.1.21)
- 2-Oxoglutarate + D-Lysine <=> D-Glutamate + 2-Oxo-6-aminocaproate (rxn12743)
- Pyruvate + D-Lysine <=> D-Alanine + 2-Oxo-6-aminocaproate (rxn12744)
- ATP + UDP-N-acetylmuramoyl-L-alanyl-D-glutamate + D-Lysine <=> ADP + Phosphate + H+ + UDP-N-acetylmuramoyl-L-alanyl-D-glutamyl-D-lysine (rxn16438, EC 6.3.2.37)
- ATP + UDP-N-acetylmuramoyl-L-alanyl-D-glutamate + D-Lysine <=> ADP + Phosphate + H+ + UDP-N-acetylmuramoyl-L-alanyl-gamma-D-glutamyl-D-lysine (rxn22343, EC 6.3.2.37)
- D-Lysine => delta1-Piperideine-2-carboxylate (rxn24658)
- H2O + O2 + D-Lysine => NH3 + H2O2 + 2-Oxo-6-aminocaproate (rxn42530)
- D-Lysine <=> (2R,5S)-2,5-diaminohexanoate (rxn46829, EC 5.4.3.3)
- H+ + D-Lysine => CO2 + Cadaverine (rxn54600)
- 2-Oxoglutarate + D-Lysine <=> L-Glutamate + (R)-2-amino-6-oxohexanoate (rxn59944)